# compound 13ac [PMID: 33256400]
Type: synthetic organic

Targets:
1. fms related receptor tyrosine kinase 3 [FLT3] (inhibitor, inhibition; pIC50 7.2; human; PMID 33256400)
2. Janus kinase 1 [JAK1] (inhibitor, inhibition; pIC50 7.4; human; PMID 33256400)
3. Janus kinase 2 [JAK2] (inhibitor, inhibition; pIC50 8.5; human; PMID 33256400)
4. Janus kinase 3 [JAK3] (inhibitor, inhibition; pIC50 7.0; human; PMID 33256400)
5. tyrosine kinase 2 [TYK2] (inhibitor, inhibition; pIC50 7.1; human; PMID 33256400)